Target: HABP2
Organism: Homo sapiens
Identifier: Q14520
Protein name: Factor VII-activating protease

Regulation collected from pathway and interaction resources:
- Signalling regulators without a cited paper, each activates HABP2: PLG [Wang]
- Signalling regulators without a cited paper, each inhibits HABP2: SERPINE1 [Wang]

Intercellular roles and location: ecm, ecm regulator, extracellular, secreted